Potassium balance in dairy cows, model update 2021 (BioModels MODEL2201250001)

This updated model is derived from MODEL1710230000 here on Biomodels. In the current version we changed 2 parameter values and the rate equation Keku. Parameter p46, carbohydrate fraction in diet, was changed from 0.08 to 0.3, and parameter p53, basic potassium excretion with urine in the rate KeKu, was changed from 0.01 to 0.25 g/h. The linear dependency of the rate KeKu on Kecf was replaced by a threshold-dependent stimulation. In the corresponding publication we used this model to perform experiments on hypokalemia in cows.

Compartments: default (size 1); intracell (size 10.2); extracell (size 22.8)

Species
- K_ECF [extracell]: simple molecule; initial 0.175137
- K_ICF [intracell]: simple molecule; initial 0.897326
- K_urin [default]: simple molecule; initial 0
- K_tiss [default]: simple molecule; initial 1509.6
- K_sal [default]: simple molecule; initial 4.53819
- met_act [default]: unknown; initial 6.24885
- K_milk [default]: unknown; initial 0
- K_ECF_mmol [extracell]: simple molecule; initial 0
- K_ICF_mmol [intracell]: simple molecule; initial 0
- K_git [default]: simple molecule; initial 43.1366
- Gluc_b [extracell]: unknown; initial 0.546566
- ins_b [extracell]: unknown; initial 21.8533
- Gluc_stor [default]: unknown; initial 3647.75
- Gluc_prod [default]: unknown; initial 34.0337
- src_metact [default]: degraded; initial 0; fixed
- snk_metact [default]: degraded; initial 0; fixed
- src_Kgit [default]: degraded; initial 0; fixed
- src_Glucb [extracell]: symbol src_Glucblood; degraded; initial 0; fixed
- src_Gprod [default]: symbol s23; degraded; initial 0; fixed
- snk_Kecf [default]: symbol sa4_degraded; degraded; initial 0; fixed
- Gluc_use [default]: symbol s24; degraded; initial 0
- src_ins [extracell]: symbol src_insnew; degraded; initial 0; fixed
- snk_ins [extracell]: symbol snk_insnew; degraded; initial 0; fixed

Reactions
1. DmMa: src_metact [default] => met_act [default]
   rate = p45 + p42 * dmi^2 / (dmi^2 + p43^2)
2. GbGs: Gluc_b [extracell] => Gluc_stor [default]
   stimulators: ins_b [extracell], Gluc_prod [default]
   rate = Gluc_feed^10 / (Gluc_feed^10 + p1^10) * p12 * Gluc_prod * p57^10 / (Gluc_stor^10 + p57^10) * ins_b * Gluc_b * p36^10 / (p36^10 + p55^10)
3. GpGb: Gluc_prod [default] => Gluc_b [extracell]
   rate = (p37 + p39 * Gluc_prod) * 1 / (1 + (Gluc_b / p50)^10)
4. GpGs: Gluc_prod [default] => Gluc_stor [default]
   rate = p51 * Gluc_prod * p57^10 / (Gluc_stor^10 + p57^10) * p62^10 / (p62^10 + p55^10)
5. GsGb: Gluc_stor [default] => Gluc_b [extracell]
   rate = 1 / (1 + (Gluc_feed / p1)^10) * p17 * (p7 - Gluc_b) * Gluc_stor^10 / (Gluc_stor^10 + p35^10) + 1 / (1 + (p64 / p55)^10) * p65^10 / (p65^10 + Gluc_b^10) * p63 * Gluc_stor^10 / (Gluc_stor^10 + p35^10)
6. GsGp: Gluc_stor [default] => Gluc_prod [default]
   rate = p60 * 1 / (1 + (Gluc_feed / p61)^5) * Gluc_stor^10 / (Gluc_stor^10 + p35^10)
7. KeKi: K_ECF [extracell] => K_ICF [intracell]
   stimulator: ins_b [extracell]
   rate = (p8 + p9 * ins_b^8 / (ins_b^8 + p3^8)) * K_ECF^2 / (K_ECF^2 + p33^2) * (1 + p21 * pH^10 / (pH^10 + p20^10))
8. KeKs: K_ECF [extracell] => K_sal [default]
   rate = p18 * K_ECF * dmi
9. KeKt: K_ECF [extracell] => K_tiss [default]
   stimulator: K_git [default]
   rate = K_git^10 / (K_git^10 + p15^10) * p25 * K_ECF * (p2 - p10)^10 / ((K_tiss - p10)^10 + (p2 - p10)^10)
10. KeKu: K_ECF [extracell] => K_urin [default]
   stimulator: K_git [default]
   rate = (1 + p13 * K_ECF^5 / (K_ECF^5 + p24^5)) * p6 * K_git * (1 + p16 * K_ECF^10 / (K_ECF^10 + p22^10)) + p53 * K_ECF^2 / (K_ECF^2 + p89^2)
11. KeMi: K_ECF [extracell] => K_milk [default]
   rate = p52 * p55 * K_ECF^10 / (K_ECF^10 + p40^10)
12. KeR: K_ECF [extracell] => snk_Kecf [default]
   rate = p4 * K_ECF
13. KfKg: src_Kgit [default] => K_git [default]
   rate = p30 * K_feed
14. KgKe: K_git [default] => K_ECF [extracell]
   rate = p31 * K_git
15. KiKe: K_ICF [intracell] => K_ECF [extracell]
   rate = (1 + 1 / (1 + (K_ECF / p29)^10)) * p5 * (1 + 1 / (1 + (pH / p20)^10)) * K_ICF^2 / (K_ICF^2 + p23^2) * (1 + p19 * K_ICF^2 / (K_ICF^2 + p14^2))
16. KsKg: K_sal [default] => K_git [default]
   rate = p32 * K_sal
17. KtKe: K_tiss [default] => K_ECF [extracell]
   inhibitor: K_git [default]
   rate = 1 / (1 + (K_git / p15)^10) * p26 * (p27 - K_ECF) * (K_tiss - p10)^10 / ((K_tiss - p10)^10 + (p38 * 0.99 - p10)^10)
18. MaSnk: met_act [default] => snk_metact [default]
   rate = p44 * met_act
19. SnkGb: Gluc_b [extracell] => Gluc_use [default]
   stimulator: Gluc_prod [default]
   rate = Gluc_b^10 / (Gluc_b^10 + p58^10) * (p28 * Gluc_b + p59 * Gluc_prod * exp((-p66) * p55) + p55 * p47)
20. SnkIn: ins_b [extracell] => snk_ins [extracell]
   rate = p41 * ins_b
21. SrcGb: src_Glucb [extracell] => Gluc_b [extracell]
   rate = p48 * Gluc_feed
22. SrcGp: src_Gprod [default] => Gluc_prod [default]
   rate = (1 - p48) * Gluc_feed
23. SrcIn: src_ins [extracell] => ins_b [extracell]
   stimulator: Gluc_b [extracell]
   rate = p49 * Gluc_b

Rules and equations
- pH = 7.5 - met_act / 40
- dmi = p54 * 487.5 * (1 - sin(pi * time / 12))
- K_feed = p56 * dmi
- Gluc_feed = p46 * dmi
- K_ECF_mmol = K_ECF / p34
- K_ICF_mmol = K_ICF / p34

Parameters
p3 = 22; p4 = 0.0001783; p5 = 0.563; p6 = 0.051; p8 = 0.5994; p9 = 0.4016; p13 = 6.08; p14 = 0.156399; p15 = 32; p16 = 10; p18 = 0.0223; p19 = 0.1373
p20 = 7.38; p21 = 0.1085; p22 = 0.25; p23 = 0.586497; p24 = 0.196281; p25 = 6.6085; p26 = 49.0279; p27 = 0.232635; p29 = 0.117299; p30 = 0.95; p31 = 0.353; p32 = 1.31
p33 = 0.0781997; p42 (src_metact) = 4.5; p43 (T_src_metact) = 10; p44 (snc_metact) = 1.2; p45 (basic_metact) = 3; p46 (src_glucfeed) = 0.3; p48 (scale_blood_gluc) = 0.08; p49 = 800; p41 = 20; Pi = 3.14159; p52 (kmilk_content) = 1.4; p53 (basal_KeKu) = 0.25
p54 (dmi_percentage) = 1; p55 (Milk_in_l/h) = 0; p56 (perctK_in_dmi) = 0.01137; p34 (con) = 0.0390983; p1 = 40.4; p11 = 860; p12 = 0.0105; p17 = 16; p28 = 25; p37 = 0; p39 = 30; p50 = 0.4
p7 = 0.925; p51 = 0.1; p57 = 3800; p59 = 1; p60 = 2; p61 = 5; p40 = 0.01; p47 = 72; p58 = 0.01; p63 = 800; p64 = 0.2; p65 = 0.3
p66 = 1.4; p2 = 1600; p10 = 1400; p35 = 100; p62 = 1; p38 = 1509.6; p36 = 1; p89 (Hill threshold for Kecf) = 0.001 substance